Leucine Degradation and HMG-CoA Metabolism

A scenario is the conversion of a defined substrate into a defined product. Each reaction list is pooled over the scenarios named above it and their alternative paths, so a single conversion may use only some of its reactions.

Scenarios: IsovalerylCoA to AcetoacetylCoA and AcetylCoA (2 paths); Leucine to IsovalerylCoA (2 paths)
  H2O + NAD + L-Leucine <=> NADH + NH3 + H+ + 4MOP (EC 1.4.1.9)
  TPP + H+ + 4MOP <=> CO2 + 3-Methyl-1-hydroxybutyl-TPP (EC 1.2.4.4)
  Lipoamide + 3-Methyl-1-hydroxybutyl-TPP <=> TPP + H+ + S-(3-Methylbutanoyl)-dihydrolipoamide-E (EC 1.2.4.4)
  2-Oxoglutarate + L-Leucine <=> L-Glutamate + 4MOP (EC 2.6.1.42, 2.6.1.6, 2.6.1.67)
  2 NADP + CoA + Mevalonic acid <=> 2 NADPH + 2 H+ + HMG-CoA (EC 1.1.1.34)
  HMG-CoA <=> Acetyl-CoA + Acetoacetate (EC 4.1.3.4)
  Succinyl-CoA + Acetoacetate <=> Succinate + Acetoacetyl-CoA (EC 2.8.3.5)
  H2O + Acetyl-CoA + Acetoacetyl-CoA => CoA + H+ + HMG-CoA (EC 2.3.3.10, 4.1.3.5)
  HMG-CoA <=> H2O + 3-Methylglutaconyl-CoA (EC 4.2.1.18)
  ATP + H2CO3 + Dimethylacryloyl-CoA <=> ADP + Phosphate + H+ + 3-Methylglutaconyl-CoA (EC 6.4.1.4)
  FADH2 + Dimethylacryloyl-CoA => FAD + Isovaleryl-CoA (EC 1.3.8.4, 1.3.99.10, 1.3.99.3)
  Dihydrolipoamide + Isovaleryl-CoA <=> CoA + H+ + S-(3-Methylbutanoyl)-dihydrolipoamide-E (EC 2.3.1.168)
  NAD + Enzyme N6-(dihydrolipoyl)lysine <=> NADH + H+ + Enzyme N6-(lipoyl)lysine (EC 1.8.1.4)
  ATP + CoA + Acetoacetate <=> PPi + AMP + Acetoacetyl-CoA (EC 6.2.1.16)